Enzyme: CAMK2B (calcium/calmodulin dependent protein kinase II beta)
Species: Homo sapiens
Database: iPTMnet

Substrates (phosphorylation sites) (13):
- CAMK2B (calcium/calmodulin dependent protein kinase II beta): T287 (HPRD); T287 (neXtProt); T287 (UniProt); PMID 14565989, 2842767, 3417668, 14722083, 16690701
- CTNNB1 (catenin beta 1): S552 (SIGNOR); T332 (SIGNOR); T472 (SIGNOR); PMID 24117889
- CYLD (CYLD lysine 63 deubiquitinase): S362 (SIGNOR); S418 (SIGNOR); S772 (SIGNOR); PMID 24614225
- ETS1 (ETS proto-oncogene 1, transcription factor): S251 (HPRD); S257 (HPRD); S282 (HPRD); S285 (HPRD); PMID 12475968
- GRIN2A (glutamate ionotropic receptor NMDA type subunit 2A): S1291 (HPRD); PMID 12147342
- GRIN2B (glutamate ionotropic receptor NMDA type subunit 2B): S1303 (HPRD); S383 (HPRD); PMID 11306676, 12147342, 8940188
- GSK3A (glycogen synthase kinase 3 alpha): S21 (SIGNOR); PMID 20841359
- PLCB3 (phospholipase C beta 3): S537 (HPRD); PMID 15302935, 18669648, 19651622, 20068231
- PLN (phospholamban): T17 (neXtProt); PMID 16690701
- PRKAA1 (protein kinase AMP-activated catalytic subunit alpha 1): T183 (SIGNOR); PMID 15980064
- RETREG1 (reticulophagy regulator 1): S151 (UniProt); PMID 31930741
- STAT1 (signal transducer and activator of transcription 1): S727 (SIGNOR); PMID 17502367
- STMN1 (stathmin 1): S16 (SIGNOR); PMID 9686569
